Organism: Homo sapiens
Source: Phospho.ELM

Substrates and sites (6):
- WIPF1 (WAS/WASL interacting protein family member 1): S488 KLARNESRSGSNRRERGAPPL; PMID 12504004
- ICAM3 (intercellular adhesion molecule 3): S518 YVFREHQRSGSYHVREESTYL; PMID 9268366
- PRKCQ (protein kinase C theta): T219 CTGSAINSRETMFHKERFKID; PMID 16252004
- STK39 (serine/threonine kinase 39): S311 DKEMMKKYGKSFRKLLSLCLQ; S325 LLSLCLQKDPSKRPTAAELLK; PMID 14988727
- RASGRP3 (RAS guanyl releasing protein 3): T133 IPSYDWMRRVTQRKKVSKKGK; PMID 15657177
- IRS1 (insulin receptor substrate 1): S1101 DPQGCRRRHSSETFSSTPSAT; PMID 15364919

Kinase or kinase group: PKC theta
